MNXR119464: reaction in the MetaNetX namespace

Reaction: a thiol (MNXM54) + 2-aminoprop-2-enoate (MNXM734499) = an S-alkyl-L-cysteine (MNXM726956)
Not balanced or not checked.
Compounds:
- a thiol (MNXM54; chebi:29256), H4S*, charge 0, SMILES [H]S[*]([H])([H])[H]
- 2-aminoprop-2-enoate (MNXM734499; chebi:76565), C3H5NO2, charge 0, SMILES C=C([NH3+])C(=O)[O-]
- an S-alkyl-L-cysteine (MNXM726956; metacycM:S-Alkyl-L-Cysteines), C3H6NO2S*, charge 0, SMILES [*]SC[C@H]([NH3+])C(=O)[O-]

The same reaction in each source database:
- MetaCyc RXN-15582: an L-cysteine-S-conjugate => a thiol + 2-aminoprop-2-enoate
